3-Hydroxy-OPC4-CoA
KEGG compound C16337

Properties:
  Formula: C35H56N7O19P3S
  Exact mass: 1003.2565
  Mol weight: 1003.8409

Reactions:
  3-Hydroxy-OPC4-CoA <=> trans-2-Enoyl-OPC4-CoA + H2O (R07897, EC 4.2.1.17, 4.2.1.74)
  3-Hydroxy-OPC4-CoA + NAD+ <=> 3-Oxo-OPC4-CoA + NADH + H+ (R07898, EC 1.1.1.211, 1.1.1.35)

Cross-references:
  PubChem: 47205645
  ChEBI: 80458
  NIKKAJI: J2.802.274C
